# (-)-borneol:NAD+ oxidoreductase
KEGG reaction R02945

[Equation]
(-)-Borneol + NAD+ <=> (-)-Camphor + NADH + H+

[Compounds]
* NAD+ (C00003, C21H28N7O14P2)
* NADH (C00004, C21H29N7O14P2)
* H+ (C00080, H)
* (-)-Camphor (C00809, C10H16O)
* (-)-Borneol (C01766, C10H18O)

[Substrate-product pairs]
* NAD+ / NADH (RC00001)
* (-)-Camphor / (-)-Borneol (RC00127)

[Enzymes]
* (-)-borneol dehydrogenase (EC 1.1.1.227)

[Cross-references]
* RHEA: 22131
